Regulon: NagQ regulon
Species: Marinomonas sp. MWYL1
Database: RegPrecise 3
Biological process: N-acetylglucosamine utilization
Effector: N-acetylglucosamine
Regulator family: GntR/Others
Regulator locus tag: Mmwyl1_1647
Regulog: NagQ - Oceanospirillales/Alteromonadales
Regulator type: Transcription factor
Regulation mode: repressor
Size: 8 genes in 2 operons
Method: comparative genomics reconstruction; positions are relative to the first gene's start codon

Regulated operons:
Operon nagT-nagU-nagV-nagW-nagQ
  Sites: AAAACCAATATAGAACCA at -192 (score -0.5); AATACCTAAAAAATACCA at -86 (score -0.9)
  nagT (Mmwyl1_1651): N-Acetyl-D-glucosamine ABC transport system, sugar-binding protein
  nagU (Mmwyl1_1650): N-Acetyl-D-glucosamine ABC transport system, permease protein 1
  nagV (Mmwyl1_1649): N-Acetyl-D-glucosamine ABC transport system, permease protein 2
  nagW (Mmwyl1_1648): N-Acetyl-D-glucosamine ABC transport system, ATP-binding component
  nagQ (Mmwyl1_1647): Transcriptional regulator of N-Acetylglucosamine utilization, GntR family
Operon nagB-nagK-nagA
  Sites: TGGTATTTTTTAGGTATT at -155 (score 6.2); TGGTTCTATATTGGTTTT at -49 (score 4.9)
  nagB (Mmwyl1_1652): Glucosamine-6-phosphate deaminase (EC 3.5.99.6)
  nagK (Mmwyl1_1653): N-acetylglucosamine kinase of eukaryotic type (EC 2.7.1.59)
  nagA (Mmwyl1_1654): N-acetylglucosamine-6-phosphate deacetylase (EC 3.5.1.25)
